# Aflatoxin G2
KEGG compound C16754

Properties
  Formula: C17H14O7
  Exact mass: 330.0740
  Mol weight: 330.29
  Type: PK

Reactions
  Dihydro-O-methylsterigmatocystin <=> Aflatoxin G2 (R10482)

Pathways
  Aflatoxin biosynthesis (map00254)
  Metabolic pathways (map01100)
  Biosynthesis of secondary metabolites (map01110)

Classification
  Lipids > PK  Polyketides > PK10 Aflatoxins and related substances
  Natural toxins > Fungal toxins > Mycotoxins > Aflatoxins

Cross-references
  CAS: 7241-98-7
  PubChem: 96023278
  ChEBI: 80705
  KNApSAcK: C00023619
  J-GLOBAL: J9.341F
